hypothetical protein (PA0110)

Organism: Pseudomonas aeruginosa PAO1
Location: Outer Membrane

Gene Ontology:
Component: membrane